C1orf220
Organism: Homo sapiens
Identifier: Q5T0J3
Protein name: Putative uncharacterized protein C1orf220

Regulation collected from pathway and interaction resources:
AR (Androgen receptor) regulates transcription of C1orf220 [HTRIdb; PMID 20610535]